A drug

Properties
- Formula: C29H33ClN2O2. HCl
- Exact mass: 512.1997
- Mol weight: 513.49

Efficacy
- Antidiarrheal, Antiperistaltic, Opioid receptor agonist

Targets
- OPRM1
- OPRD1
- OPRK1

Pathways of the targets
- Neuroactive ligand-receptor interaction (hsa04080)

Metabolism
- Enzyme: CYP3A4, CYP2C8
- Transporter: ABCB1

Class
- Neuropsychiatric agent
- DG01564  Opioid receptor agonist
- Metabolizing enzyme substrate
- DG02918  CYP2C8 substrate
- DG01633  CYP3A/CYP3A4 substrate
- DG02913  CYP3A4 substrate
- Transporter substrate
- DG01665  ABCB1 substrate

This drug is Loperamide hydrochloride (JAN/USP).
KEGG drug D00729
Also called: Imodium (TN)

Products
- LOPERAMIDE HYDROCHLORIDE (A-S Medication Solutions), LOPERAMIDE HYDROCHLORIDE (A-S Medication Solutions), LOPERAMIDE HYDROCHLORIDE (Advagen Pharma Ltd.,), LOPERAMIDE HYDROCHLORIDE (American Health Packaging), LOPERAMIDE HYDROCHLORIDE (Aphena Pharma Solutions - Tennessee), LOPERAMIDE HYDROCHLORIDE (Aphena Pharma Solutions - Tennessee), LOPERAMIDE HYDROCHLORIDE (Aphena Pharma Solutions - Tennessee), LOPERAMIDE HYDROCHLORIDE (Aphena Pharma Solutions - Tennessee), LOPERAMIDE HYDROCHLORIDE (Aurobindo Pharma Limited), LOPERAMIDE HYDROCHLORIDE (AvPAK), LOPERAMIDE HYDROCHLORIDE (Bionpharma), LOPERAMIDE HYDROCHLORIDE (Bryant Ranch Prepack), LOPERAMIDE HYDROCHLORIDE (Bryant Ranch Prepack), LOPERAMIDE HYDROCHLORIDE (Bryant Ranch Prepack), LOPERAMIDE HYDROCHLORIDE (Bryant Ranch Prepack), LOPERAMIDE HYDROCHLORIDE (Bryant Ranch Prepack), LOPERAMIDE HYDROCHLORIDE (Bryant Ranch Prepack), LOPERAMIDE HYDROCHLORIDE (Cardinal Health 107), LOPERAMIDE HYDROCHLORIDE (Cardinal Health 107), LOPERAMIDE HYDROCHLORIDE (Coupler LLC), LOPERAMIDE HYDROCHLORIDE (Edenbridge Pharmaceuticals LLC.), LOPERAMIDE HYDROCHLORIDE (Golden State Medical Supply), LOPERAMIDE HYDROCHLORIDE (Major Pharmaceuticals), LOPERAMIDE HYDROCHLORIDE (Mylan Institutional), LOPERAMIDE HYDROCHLORIDE (Mylan Pharmaceuticals), LOPERAMIDE HYDROCHLORIDE (NCS HealthCare of KY), LOPERAMIDE HYDROCHLORIDE (NorthStar Rx LLC), LOPERAMIDE HYDROCHLORIDE (NuCare Pharmaceuticals), LOPERAMIDE HYDROCHLORIDE (NuCare Pharmaceuticals), LOPERAMIDE HYDROCHLORIDE (NuCare Pharmaceuticals), LOPERAMIDE HYDROCHLORIDE (NuCare Pharmaceuticals), LOPERAMIDE HYDROCHLORIDE (PD-Rx Pharmaceuticals), LOPERAMIDE HYDROCHLORIDE (PD-Rx Pharmaceuticals), LOPERAMIDE HYDROCHLORIDE (REMEDYREPACK), LOPERAMIDE HYDROCHLORIDE (REMEDYREPACK), LOPERAMIDE HYDROCHLORIDE (REMEDYREPACK), LOPERAMIDE HYDROCHLORIDE (RedPharm Drug), LOPERAMIDE HYDROCHLORIDE (RedPharm Drug), LOPERAMIDE HYDROCHLORIDE (RedPharm Drug), LOPERAMIDE HYDROCHLORIDE (Redpharm Drug), LOPERAMIDE HYDROCHLORIDE (Redpharm Drug), LOPERAMIDE HYDROCHLORIDE (Teva Pharmaceuticals USA), LOPERAMIDE HYDROCHLORIDE (Viona Pharmaceuticals), LOPERAMIDE HYDROCHLORIDE (Zydus Lifesciences Limited), LOPERAMIDE HYDROCHLORIDE (allphamed Pharbil Arzneimittel GmbH)

Classification
- Anatomical Therapeutic Chemical (ATC) classification > A ALIMENTARY TRACT AND METABOLISM > A07 ANTIDIARRHEALS, INTESTINAL ANTIINFLAMMATORY/ANTIINFECTIVE AGENTS > A07D ANTIPROPULSIVES > A07DA Antipropulsives > A07DA03 Loperamide
- USP drug classification > Gastrointestinal Agents > Anti-diarrheal Agents > Loperamide
- Therapeutic category of drugs in Japan > 2  Agents affecting individual organs > 23  Digestive organ agents > 231  Antidiarrheals, intestinal regulators > 2319  others
- Classification of Japanese OTC drugs > Agents for digestive organs > 16 Antidiarrheals
- Risk category of Japanese OTC drugs > Designated second-class OTC drugs > Inorganic and organic chemicals > Loperamide
- Risk category of Japanese OTC drugs > Second-class OTC drugs > Inorganic and organic chemicals > Loperamide
- Drug groups > Neuropsychiatric agent > DG01564  Opioid receptor agonist > DG00092  Loperamide
- Drug groups > Metabolizing enzyme substrate > DG02918  CYP2C8 substrate > DG00092  Loperamide
- Drug groups > Metabolizing enzyme substrate > DG01633  CYP3A/CYP3A4 substrate > DG02913  CYP3A4 substrate > DG00092  Loperamide
- Drug groups > Transporter substrate > DG01665  ABCB1 substrate > DG00092  Loperamide
- Target-based classification of drugs > G Protein-coupled receptors > Rhodopsin family > Opioid > OPRM1
- Target-based classification of drugs > G Protein-coupled receptors > Rhodopsin family > Opioid > OPRK1
- Target-based classification of drugs > G Protein-coupled receptors > Rhodopsin family > Opioid > OPRD1
- Drug metabolizing enzymes and transporters [br08309.html] > Drug metabolizing enzymes
- Drug metabolizing enzymes and transporters [br08309.html] > Drug transporters
- Rx-to-OTC switch list in Japan [br08314.html]

Comment
- Therapeutic category: 2319
- ATC code: A07DA03
- Chemical structure group: DG00092
- Product (DG00092): D00729<JP/US>

Cross-references
- CAS: 34552-83-5
- PubChem: 7847794
- LigandBox: D00729
- NIKKAJI: J262.733G
